# PyrR regulon

Organism: Streptococcus pneumoniae TIGR4
Source: RegPrecise 3
Regulator type: RNA regulatory element
Size: 9 genes in 5 operons
Method: comparative genomics reconstruction; positions are relative to the first gene's start codon

Regulated operons:
Operon pyrK-pyrD
  Element: CAACCTTTAAGGGGA... at -223 (score 47.3)
  pyrK (SP_0963): Dihydroorotate dehydrogenase electron transfer subunit (EC 1.3.3.1)
  pyrD (SP_0964): Dihydroorotate dehydrogenase, catalytic subunit (EC 1.3.3.1)
Operon pyrF-pyrE
  Element: AAACCTTTAAAGCAG... at -154 (score 59.4)
  pyrF (SP_0701): Orotidine 5'-phosphate decarboxylase (EC 4.1.1.23)
  pyrE (SP_0702): Orotate phosphoribosyltransferase (EC 2.4.2.10)
Operon pyrP
  Element: AGGTTTTTAATGTCA... at -109 (score 39.6)
  pyrP (SP_1286): Xanthine/uracil permease
Operon carB
  Element: TATCTTATTTAATGT... at -179 (score 21)
  carB (SP_1275): Carbamoyl-phosphate synthase large chain (EC 6.3.5.5)
Operon pyrR-pyrB-carA
  Element: ATATTCCTTTAAACC... at -145 (score 68.7)
  pyrR (SP_1278): Uracil phosphoribosyltransferase (EC 2.4.2.9) / Pyrimidine operon regulatory protein PyrR
  pyrB (SP_1277): Aspartate carbamoyltransferase (EC 2.1.3.2)
  carA (SP_1276): Carbamoyl-phosphate synthase small chain (EC 6.3.5.5)

Biological process: Pyrimidine metabolism
Effector: PyrR
Regulator family: RF00515
Regulog: PyrR - Streptococcaceae
